ceramide kinase
KEGG ortholog K04715
Symbol: CERK
EC: 2.7.1.138

Reactions catalysed:
* ATP + N-Acylsphingosine <=> ADP + Ceramide 1-phosphate (R01495)

Pathways:
* Sphingolipid metabolism (map00600)
* Metabolic pathways (map01100)

Functional classification:
* Enzymes > 2. Transferases > 2.7  Transferring phosphorus-containing groups > 2.7.1  Phosphotransferases with an alcohol group as acceptor > 2.7.1.138  ceramide kinase

Genes in model organisms:
* Homo sapiens (human): CERK
* Mus musculus (house mouse): Cerk
* Drosophila melanogaster (fruit fly): Cerk
* Caenorhabditis elegans (nematode): cerk-1
* Arabidopsis thaliana (thale cress): ACD5
* Rattus norvegicus (rat): Cerk
* Danio rerio (zebrafish): cerk, zgc:158263
* Oryza sativa japonica (Japanese rice): CERK

Cross-references:
* GO: 0001729

References:
* Sugiura M et al. Ceramide kinase, a novel lipid kinase. Molecular cloning and functional characterization. J Biol Chem 277:23294-300 (2002) doi:10.1074/jbc.M201535200
